Protein complexes predicted from mass spectrometry experiments, hu.MAP 3.0, confidence level 1 of 6 (1 is the highest)
Organism: Homo sapiens
Each line gives the genes, then the name.

HOXA9, KLHL21 -> Complex 05080.1
ST3GAL1, GOLPH3 -> Complex 05081.1
SYNE1, IFT57 -> Complex 05082.1
ATP6V0C, ATP6V0D2 -> Complex 05083.1
NDST2, DIPK2B -> Complex 05084.1
POR, RHCG, RNF115 -> Complex 05085.1
ATXN1L, ZBTB35, CIC, ZBTB18, Q9H5J0 -> Complex 05086.1
COX19, COX11 -> Complex 05087.1
STX19, STXBP5L -> Complex 05088.1
SYN1, DUSP2 -> Complex 05089.1
SYT5, SYT1, VLDLR, MCTS1 -> Complex 05090.1
FCGR2A, FCGR2B, FCGR2C, MTTP -> Complex 05091.1
ATP7A, PKN1, COG6 -> Complex 05092.1
ANOS1, TSHZ3, ZFP37 -> Complex 05093.1
GNL2, NOL7 -> Complex 05094.1
DTD1, POLK -> Complex 05095.1
ZNF276, LDHAL6B -> Complex 05096.1
GCSAML, SASS6 -> Complex 05097.1
NETO1, CRLF2 -> Complex 05098.1
Q6GMV1, MAPK15, ESRP2 -> Complex 05099.1
DTNB, SNTA1, SNTB1, DTNA -> Complex 05100.1
UBE2K, IL23R, Q6ZMK1 -> Complex 05101.1
RUFY2, RUFY1 -> Complex 05102.1
ATN1, WDR5, NCOA6 -> Complex 05103.1
PABPC4L, PAIP2B -> Complex 05104.1
SND1, ARFGAP1 -> Complex 05105.1
FOXD2, MAGEA8, METTL16, C1orf159 -> Complex 05106.1
GSE1, RREB1, RCOR1 -> Complex 05107.1
SUCLA2, AASS -> Complex 05108.1
MSANTD4, GOLGA6A -> Complex 05109.1
ATP8B4, TMEM230 -> Complex 05110.1
BRD2, NSD3 -> Complex 05111.1
EHD3, EHD2, SCP2D1 -> Complex 05112.1
RARA, RARB, RARG -> Complex 05113.1
CDH2, APC, CTNNA2, CTNNB1, ZFP82, CTNNBIP1 -> Complex 05114.1
HPN, TMEM18 -> Complex 05115.1
SHROOM1, NYX -> Complex 05116.1
P2RY10, HSD17B7 -> Complex 05117.1
TNFRSF10B, FADD, NDFIP1 -> Complex 05118.1
PTGER3, PLCB1 -> Complex 05119.1
